Organism: Homo sapiens

Regulation collected from pathway and interaction resources:
1. PRKACA (cAMP-dependent protein kinase catalytic subunit alpha) acts on [this gene product] [ACSN, PhosphoSite, iPTMnet; PMID 21262972, 21406690]
2. E2F4 (Transcription factor E2F4) regulates transcription of [this gene product] [HTRIdb; PMID 17531812]
3. NKX2-5 (Homeobox protein Nkx-2.5) represses transcription of [this gene product] [TRRUST, DoRothEA confidence D; PMID 19479054]
4. hsa-miR-324-3p targets the mRNA of [this gene product] [miRTarBase; PMID 32760225]
5. Phosphorylation at Ser237 by PRKACA [PhosphoSite]
6. Phosphorylation at Ser827 by PRKACA [PhosphoSite]
7. Binding partners, no direction known: CSNK1D [SPIKE; PMID 21718540]; CSNK1E [SPIKE; PMID 21718540]; DVL1 [SPIKE; PMID 11941372, 17084360]

Intercellular roles and location: intracellular

Target: DACT1
Identifier: Q9NYF0
Protein name: Dapper homolog 1